HDAC3-H1.3-SMRT-N-Cor complex
Homo sapiens, CORUM

HDAC3-H1.3 complex containing silencing mediator of retinoic acid and thyroid hormone receptor (SMRT) and nuclear receptor corepressor 1 (N-CoR) was accumulated in synchronized HeLa cells in late G2 phase and mitosis (PMID:26663086).

Synonyms: HDAC3-HIST1H1D-NCOR1-NCOR2 complex
Cell line: HeLa S3 cells
Purification: pull down
Reference: PMID 26663086

Subunits (4):
- H1-3 (H1.3 linker histone, cluster member): Histone H1.3
- HDAC3 (histone deacetylase 3): Histone deacetylase 3
- NCOR1 (nuclear receptor corepressor 1): Nuclear receptor corepressor 1
- NCOR2 (nuclear receptor corepressor 2): Nuclear receptor corepressor 2
